Reactions and enzymes of one metabolic pathway
1. ATP + 6-hydroxymethyl-7,8-dihydropterin = AMP + 6-hydroxymethyl-7,8-dihydropterin diphosphate
   enzyme: 2-amino-4-hydroxy-6-hydroxymethyldihydropteridine diphosphokinase (EC 2.7.6.3) [Saccharomyces cerevisiae S288C FOL1; Escherichia coli K-12 folK; Arabidopsis thaliana CytHPPK/DHPS, MitHPPK/DHPS; Bacillus subtilis subsp. subtilis str. 168 folK]
   note: natural substrates
   ids: KEGG R03503; MetaCyc H2PTERIDINEPYROPHOSPHOKIN-RXN; SABIO-RK 3292; BRENDA BR47856
2. 7,8-dihydroneopterin 2',3'-cyclic phosphate + H2O = 7,8-dihydroneopterin 3'-phosphate
   enzyme: 7,8-dihydroneopterin 2',3'-cyclic phosphate phosphodiesterase (EC 3.1.4.56)
   note: natural substrates
   ids: MetaCyc RXN-12356; BRENDA BR50443
3. GTP + H2O = 7,8-dihydroneopterin 2',3'-cyclic phosphate + formate + diphosphate
   enzyme: GTP cyclohydrolase I (EC 3.5.4.16) [Homo sapiens GCH1; Mus musculus Gch1; Saccharomyces cerevisiae S288C FOL2; Escherichia coli K-12 folE; Arabidopsis thaliana GCH1; Bacillus subtilis subsp. subtilis str. 168 folE, folE2]; GTP cyclohydrolase IV (EC 3.5.4.39)
   note: natural substrates
   ids: MetaCyc RXN-10063; BRENDA BR50468
4. 7,8-dihydroneopterin 3'-phosphate = 6-(hydroxymethyl)-7,8-dihydropterin + glycolaldehyde phosphate
   enzyme: dihydroneopterin phosphate aldolase (EC 4.1.2.59)
   note: natural substrates
   ids: MetaCyc RXN-18378; BRENDA BR52079
Gene names in square brackets are Swiss-Prot proteins with that EC number.

Pathway: 6-hydroxymethyl-dihydropterin diphosphate biosynthesis V (Pyrococcus) (MetaCyc pathway; reactions matched in BKMS-react)